A reaction scheme for the ET from tryptophan(s) in the hydrophobic cleft of the protein to the drug DM
Femtosecond dynamics of a drug–protein complex: Daunomycin with Apo riboflavin-binding protein. Dongping Zhong, et al. Proc Natl Acad Sci U S A. 2001 Oct 9;98(21):11873-11878. PMC59816, F5

A reaction scheme for the ET from tryptophan(s) in the hydrophobic cleft of the protein to the drug DM. The solid arrows represent the observed ET processes by photoactivation. The lighter dashed line represents the thermal reaction pathway involving a barrier crossing, a much slower process. The dashed arrow indicates the final charge recombination. (Inset) The elementary steps involved in the photoinitiated ET processes.
